N(2)-citryl-N(6)-acetyl-N(6)-hydroxylysine synthase
Rhea reaction RHEA:32163

Enzyme classification: EC 6.3.2.38, N(2)-citryl-N(6)-acetyl-N(6)-hydroxylysine synthase
Equation: N(6)-acetyl-N(6)-hydroxy-L-lysine + citrate + ATP = N(2)-citryl-N(6)-acetyl-N(6)-hydroxy-L-lysine + AMP + diphosphate + H(+)
Participants:
- N(6)-acetyl-N(6)-hydroxy-L-lysine [N6-acetyl-N6-hydroxy-L-lysine zwitterion]: CHEBI:58122; formula C8H16N2O4, charge 0; SMILES CC(=O)N(O)CCCC[C@H]([NH3+])C(=O)[O-]
- citrate [citrate(3−)]: CHEBI:16947; formula C6H5O7, charge -3; SMILES O=C([O-])CC(O)(CC(=O)[O-])C(=O)[O-]
- ATP [ATP(4−)]: CHEBI:30616; formula C10H12N5O13P3, charge -4; SMILES Nc1ncnc2c1ncn2[C@@H]1O[C@H](COP(=O)([O-])OP(=O)([O-])OP(=O)([O-])[O-])[C@@H](O)[C@H]1O
- N(2)-citryl-N(6)-acetyl-N(6)-hydroxy-L-lysine [Nα-citryl-Nε-acetyl-Nε-hydroxylysine(3−)]: CHEBI:63796; formula C14H19N2O10, charge -3; SMILES CC(=O)N(O)CCCC[C@H](NC(=O)CC(O)(CC(=O)[O-])C(=O)[O-])C(=O)[O-]
- AMP [adenosine 5'-monophosphate(2−)]: CHEBI:456215; formula C10H12N5O7P, charge -2; SMILES Nc1ncnc2c1ncn2[C@@H]1O[C@H](COP(=O)([O-])[O-])[C@@H](O)[C@H]1O
- diphosphate [diphosphate(3−)]: CHEBI:33019; formula HO7P2, charge -3; SMILES O=P([O-])([O-])OP(=O)([O-])O
- H(+) [hydron]: CHEBI:15378; formula H, charge 1; SMILES [H+]
Reaction SMILES (left to right): CC(=O)N(O)CCCC[C@H]([NH3+])C(=O)[O-].O=C([O-])CC(O)(CC(=O)[O-])C(=O)[O-].NC1=NC=NC2=C1N=CN2[C@@H]1O[C@H](COP(=O)([O-])OP(=O)([O-])OP(=O)([O-])[O-])[C@@H](O)[C@H]1O>>CC(=O)N(O)CCCC[C@H](NC(=O)CC(O)(CC(=O)[O-])C(=O)[O-])C(=O)[O-].NC1=NC=NC2=C1N=CN2[C@@H]1O[C@H](COP(=O)([O-])[O-])[C@@H](O)[C@H]1O.O=P([O-])([O-])OP(=O)([O-])O.[H+]
Status: approved, chemically balanced.
Cross-references: MetaCyc RXN-13054; KEGG R10090

Enzymes curated in Swiss-Prot (2 proteins, 2 organisms):
- Vibrio mimicus: iucA, N(2)-citryl-N(6)-acetyl-N(6)-hydroxylysine synthase (Q76BS7; experimental; PMID:15215626)
- Escherichia coli: iucA, N(2)-citryl-N(6)-acetyl-N(6)-hydroxylysine synthase (Q47316)

Literature: PMID:15719346, PMID:3087960, PMID:15215626, PMID:19865642, PMID:2935523
